Organism: Homo sapiens

Complexes listed under this subunit:
- EXOSC9, EXOSC2, EXOSC7, EXOSC6, EXOSC8, [this subunit], EXOSC5, EXOSC3, EXOSC1 [PDB; PDB:2nn6]
- EXOSC9, EXOSC2, EXOSC7, EXOSC6, EXOSC8, MPHOSPH6, [this subunit], EXOSC5, EXOSC3, DIS3, EXOSC1 [PDB; PDB:6h25]
- HT_DM_Cluster41: EXOSC10, EXOSC2, EXOSC7, EXOSC6, [this subunit], EXOSC5, EXOSC3, DIS3, EXOSC1 [Compleat; PMID 22036573]
- EXOSC9, EXOSC2, EXOSC7, SKIC2, EXOSC6, DIS3L, EXOSC8, [this subunit], EXOSC5, EXOSC3, EXOSC1, HBS1L [PDB; PDB:9g8n, PDB:9g8p]
- Exosome_Complex: CHEBI:18420, EXOSC10, EXOSC9, EXOSC2, EXOSC7, EXOSC6, DIS3L, EXOSC8, [this subunit], EXOSC5, EXOSC3, EXOSC1 [SIGNOR]
- Exosome: EXOSC10, EXOSC9, EXOSC2, EXOSC7, EXOSC6, DIS3L, EXOSC8, MPHOSPH6, [this subunit], EXOSC5, EXOSC3, EXOSC1 [CORUM; PMID 20531389]
- Cytoplasmic exosome complex: EXOSC9, EXOSC2, EXOSC7, EXOSC6, DIS3L, EXOSC8, [this subunit], EXOSC5, EXOSC3, DIS3, EXOSC1 [Compleat; PMID 10465791]
- Nuclear exosome complex: EXOSC10, EXOSC9, EXOSC2, C1D, EXOSC7, EXOSC6, DIS3L, EXOSC8, [this subunit], EXOSC5, EXOSC3, DIS3, EXOSC1 [Compleat; PMID 10465791]
- HT_SC_Cluster15: KPNA3, KPNA4, KPNA5, KPNA6, KPNA1, EXOSC10, EXOSC9, EXOSC2, C1D, EXOSC7, EXOSC6, SKIC3, DIS3L, EXOSC8, [this subunit], EXOSC5, EXOSC3, DIS3, EXOSC1, HBS1L [Compleat]
- Exosome: EXOSC9, EXOSC2, EXOSC7, EXOSC6, EXOSC8, [this subunit], EXOSC5, EXOSC3, DIS3, EXOSC1 [CORUM, Compleat, ComplexPortal; PMID 26726035, 17174896, 20531386, 23352926, 14755292, 24525139, 11719186, 23910895; PDB:2nn6]
- Cytoplasmic exosome complex, DIS3L variant: EXOSC9, EXOSC2, EXOSC7, EXOSC6, DIS3L, EXOSC8, [this subunit], EXOSC5, EXOSC3, EXOSC1 [ComplexPortal; PMID 26726035, 17174896, 20531386, 23352926, 14755292, 24525139, 23910895; PDB:2nn6]
- Nucleolar exosome complex, EXOSC10 variant: EXOSC10, EXOSC9, EXOSC2, EXOSC7, EXOSC6, EXOSC8, [this subunit], EXOSC5, EXOSC3, EXOSC1 [ComplexPortal; PMID 26726035, 17174896, 20531386, 23352926, 14755292, 24525139, 23910895; PDB:2nn6]
- Exosome: EXOSC10, EXOSC9, EXOSC2, EXOSC7, EXOSC6, EXOSC8, [this subunit], EXOSC5, EXOSC3, DIS3, EXOSC1 [CORUM, Compleat, ComplexPortal; PMID 26726035, 24525139, 17174896, 20531386, 23352926, 14755292, 23439679, 11719186, 23910895; PDB:2nn6]
- Cytoplasmic exosome complex, DIS3L-EXOSC10 variant: EXOSC10, EXOSC9, EXOSC2, EXOSC7, EXOSC6, DIS3L, EXOSC8, [this subunit], EXOSC5, EXOSC3, EXOSC1 [ComplexPortal; PMID 26726035, 24525139, 17174896, 20531386, 23352926, 14755292, 23439679, 23910895; PDB:2nn6]

Subunit: EXOSC4